SynGO synapse annotation of Marcks
GO-CAM causal activity model. Organism: Rattus norvegicus.
Rationale: Rat hippocampal neurons expressing MARCKS RNAi constructs exhibit a greatly reduced spine density, spine length, and spine head width (Fig.1B). Efficiency of the KD was assessed by ICC (Fig. 1A). MARCKS influences number of spines and spine morphology in a phosphorylation-dependent manner. Overexpression of MARCKS constructs that mimic constitutively phosphorylated MARCKS (S4D-MARCKS and Dbl-MARCKS) and therefore have reduced membrane-association than wildtype-MARCKS in neurons causes a reduced spine protrusion length and head width (Fig.2). Overexpression of a MARCKS construct that mimic constitutively phosphorylated MARCKS (S4D-MARCKS) causes a reduction in total F-actin in dendrites in comparison to control neurons (Fig. 3A,B).. Experimental description: We used a RNA interference (RNAi) approach to address the role of endogenous MARCKS in the maintenance of dendritic morphology. We first examined the pattern of MARCKS expression in 3-week-old cultures of rat hippocampus. Full-length bovine eGFP-tagged wild-type-MARCKS, and four MARCKS mutants were a gift from P. Blackshear (Spizz and Blackshear, 2001)

Annotated activities:
1. activity of Marcks [RNAi, cell-based assay, confocal microscopy, over expression analysis: PMID 16202710]
   part of: regulation of modification of postsynaptic actin cytoskeleton (occurs in glutamatergic synapse (part of hippocampal formation)) [PMID 16202710]

Gene products: Marcks